3-phosphoshikimate 1-carboxyvinyltransferase (gene AROA, UniProt A5UJV0, HMDBP14206); also called 5-enolpyruvylshikimate-3-phosphate synthase, EPSP synthase, EPSPS

Organism: Methanobrevibacter smithii ATCC 35061
EC: 2.5.1.19
Specific function: Catalyzes the transfer of the enolpyruvyl moiety of phosphoenolpyruvate (PEP) to the 5-hydroxyl of shikimate-3-phosphate (S3P) to produce enolpyruvyl shikimate-3-phosphate and inorganic phosphate.
Domains: EPSP_synthase (PF00275)

Pathways
Biosynthesis of amino acids (map01230); Biosynthesis of secondary metabolites (map01110); chorismate biosynthesis; Phenylalanine, tyrosine and tryptophan biosynthesis (map00400)

Associated metabolites
Shikimate-3-phosphate

Gene Ontology
Biological process: aromatic amino acid family biosynthetic process; chorismate biosynthetic process; cellular amino acid biosynthetic process
Cellular component: cytoplasm
Molecular function: 3-phosphoshikimate 1-carboxyvinyltransferase activity

References
PMID 17563350